hyperforin and adhyperforin biosynthesis

8 reactions in ModelSEED biochemistry, ordered through shared intermediates.

1. Isovaleryl-CoA:malonyl-CoA acyltransferase (rxn03637): 3 H+ + 3 Malonyl-CoA + Isovaleryl-CoA => 4 CoA + 3 CO2 + 3-Methyl-1-(2,4,6-trihydroxyphenyl)butan-1-one. EC 2.3.1.156
2. RXN-7811.c (rxn24458): DMAPP + 3-Methyl-1-(2,4,6-trihydroxyphenyl)butan-1-one => PPi + 4-prenylphlorisovalerophenone. EC 2.5.1.-
3. RXN-7810.c (rxn24457): DMAPP + 4-prenylphlorisovalerophenone => PPi + deoxyhumulone. EC 2.5.1.-, 2.5.1.137
4. unnamed reaction (rxn43908): DMAPP + Geranyldiphosphate + deoxyhumulone <=> 2 PPi + H+ + adhyperforin
5. RXN-7805.c (rxn24454): 3 H+ + 3 Malonyl-CoA + Isobutyryl-CoA => 4 CoA + 3 CO2 + Phlorisobutyrophenone. EC 2.3.1.156
6. RXN-7812.c (rxn24459): DMAPP + Phlorisobutyrophenone => PPi + 4-prenylphlorisobutyrophenone. EC 2.5.1.-
7. RXN-7813.c (rxn24460): DMAPP + 4-prenylphlorisobutyrophenone => PPi + deoxycohumulone. EC 2.5.1.-
8. RXN-9135.c (rxn25382): DMAPP + Geranyldiphosphate + deoxycohumulone <=> 2 PPi + H+ + Hyperforin

Classes: Terpenophenolic Biosynthesis; Secondary Metabolite Biosynthesis